5-methyl-UDP(out) + UTP(in) = 5-methyl-UDP(in) + UTP(out)
Rhea reaction RHEA:73527

Participants:
- 5-methyl-UDP [TDP(3−)] (outside): CHEBI:61417; formula C10H13N2O12P2, charge -3; SMILES Cc1cn([C@@H]2O[C@H](COP(=O)([O-])OP(=O)([O-])[O-])[C@@H](O)[C@H]2O)c(=O)[nH]c1=O
- UTP [UTP(4−)] (inside): CHEBI:46398; formula C9H11N2O15P3, charge -4; SMILES O=c1ccn([C@@H]2O[C@H](COP(=O)([O-])OP(=O)([O-])OP(=O)([O-])[O-])[C@@H](O)[C@H]2O)c(=O)[nH]1
- 5-methyl-UDP [TDP(3−)] (inside): CHEBI:61417; formula C10H13N2O12P2, charge -3; SMILES Cc1cn([C@@H]2O[C@H](COP(=O)([O-])OP(=O)([O-])[O-])[C@@H](O)[C@H]2O)c(=O)[nH]c1=O
- UTP [UTP(4−)] (outside): CHEBI:46398; formula C9H11N2O15P3, charge -4; SMILES O=c1ccn([C@@H]2O[C@H](COP(=O)([O-])OP(=O)([O-])OP(=O)([O-])[O-])[C@@H](O)[C@H]2O)c(=O)[nH]1
Reaction SMILES (left to right): CC1=CN([C@@H]2O[C@H](COP(=O)([O-])OP(=O)([O-])[O-])[C@@H](O)[C@H]2O)C(=O)NC1=O.O=C1C=CN([C@@H]2O[C@H](COP(=O)([O-])OP(=O)([O-])OP(=O)([O-])[O-])[C@@H](O)[C@H]2O)C(=O)N1>>CC1=CN([C@@H]2O[C@H](COP(=O)([O-])OP(=O)([O-])[O-])[C@@H](O)[C@H]2O)C(=O)NC1=O.O=C1C=CN([C@@H]2O[C@H](COP(=O)([O-])OP(=O)([O-])OP(=O)([O-])[O-])[C@@H](O)[C@H]2O)C(=O)N1
Status: approved, transport across a membrane, chemically balanced.

Enzymes curated in Swiss-Prot (3 proteins, 3 organisms):
- Homo sapiens (Human): SLC25A33, Solute carrier family 25 member 33 (Q9BSK2; experimental; PMID:25320081)
- Bos taurus (Bovine): SLC25A33, Solute carrier family 25 member 33 (Q1LZB3; by similarity)
- Mus musculus (Mouse): Slc25a33, Solute carrier family 25 member 33 (Q3TZX3; by similarity)

Literature: PMID:25320081
